NRBP1: pathway-derived functional interactions
Reactome functional interaction network. Organism: Homo sapiens.

- NRBP1 is functionally linked, without direction, to [same complex, shared input] MED1, NCOR1, NCOR2.